MNXR153868: Efflux of 2-hydroxy-atorvastatin-acid into bile

Reaction: ortho-hydroxyatorvastatin [side 1] + H(+) [side 2] + ADP [side 2] + phosphate [side 2] = ortho-hydroxyatorvastatin [side 2] + ATP [side 2] + H2O [side 2]
Mass and charge balanced. Transport between compartments.
Compounds:
- ortho-hydroxyatorvastatin (MNXM159054; chebi:169599), C33H35FN2O6, charge 0, SMILES CC(C)C1=C(C(=O)NC2=C(O)C=CC=C2)C(C2=CC=CC=C2)=C(C2=CC=C(F)C=C2)N1CCC(O)CC(O)CC(=O)O
- H(+) (MNXM1; mnx:PROTON), H, charge 1, SMILES [H+]
- ADP (MNXM40333; chebi:456216), C10H12N5O10P2, charge -3, SMILES NC1=NC=NC2=C1N=CN2[C@@H]1O[C@H](COP(=O)([O-])OP(=O)([O-])[O-])[C@@H](O)[C@H]1O
- phosphate (MNXM9; chebi:43474), HO4P, charge -2, SMILES [H]OP(=O)([O-])[O-]
- ATP (MNXM3; chebi:30616), C10H12N5O13P3, charge -4, SMILES NC1=NC=NC2=C1N=CN2[C@@H]1O[C@H](COP(=O)([O-])OP(=O)([O-])OP(=O)([O-])[O-])[C@@H](O)[C@H]1O
- H2O (WATER; mnx:WATER), H2O, charge 0, SMILES [H]O[H]

The same reaction in each source database:
- BiGG 2HATVACIDteb (Efflux of 2-hydroxy-atorvastatin-acid into bile): ADP C10H12N5O10P2 [cytosol] + H+ [cytosol] + Phosphate [cytosol] + 2-hydroxy-atorvastatin-acid / ortho-hydroxy-atorvastatin acid [extracellular] = ATP C10H12N5O13P3 [cytosol] + H2O H2O [cytosol] + 2-hydroxy-atorvastatin-acid / ortho-hydroxy-atorvastatin acid [cytosol]
- VMH 2HATVACIDteb: Water [cytosol] + ATP [cytosol] + 2-hydroxy-atorvastatin-acid / ortho-hydroxy-atorvastatin acid [cytosol] => h [cytosol] + ADP [cytosol] + hydrogenphosphate [cytosol] + 2-hydroxy-atorvastatin-acid / ortho-hydroxy-atorvastatin acid [extracellular]
